Possible Homo sapiens genes, matched automatically to the figure's text: IGF1, TNF, LIF, SMAD2, SMAD3, MTOR, UCP1, LIFR

Caption: Schematic diagram of the most common signalling pathways active in muscle and adipocytes during cancer-associated cachexia. (A) During cancer-associated cachexia, several pro-inflammatory cytokines are secreted by the cancer cells. TWEAK, IFN-γ, TNF-α, IL-6, and LIF were found to enhance muscle catabolism via the p38/MAPK, NF-κB, and JAK/STAT pathways. TGFβ and members of its superfamily, including myostatin and activin, have been shown to induce muscle atrophy by stimulating FOXO, which in turn activates proteosome pathways. IGF-1 tends to trigger PI3K-AKT and mTOR signalling in muscle, enhancing protein synthesis. However, IGF-1 levels reduce during cancer-associated cachexia, which in turn affects muscle protein turnover and contributes to muscle atrophy. (B) Inflammatory cytokines, LIF, ZAG, and PTHrP released by the tumour cells also participate in adipose tissue wasting during cancer-induced cachexia. TNF-α mediates adipose wasting by decreasing GLUT4 expression, which results in inhibition of glucose transport and lipogenesis. Similarly, IFN-γ and PPARα stimulate lipolysis by inducing insulin resistance through recduction in glucose uptake. IL-6 and LIF were found to induce adipose lipolysis by activating the JAK/STAT signalling pathway, which causes HSL phosphorylation and therefore fat degradation. PTHrP activates UCP-1 in adipocytes, which results in browning of adipose tissue, and phosphorylation of HSL, which causes lipolysis. ZAG acts as a lipid mobilizing factor and stimulates adipose tissue wasting. Overall, inflammatory cytokines and cachectic factors released by the cancer cells activate various signalling pathways that lead to muscle and adipose wasting and together contribute to body weight loss during cancer-associated cachexia
Paper: Unravelling the Role of Cancer Cell-Derived Extracellular Vesicles in Muscle Atrophy, Lipolysis, and Cancer-Associated Cachexia. Akbar L. Marzan, et al. Cells. 2023 Nov;12(22). PMC10670053, F1
Pathway figure: Most common signalling pathways active in muscle and adipocytes during cancer-associated cachexia
